allyl alcohol
Homo sapiens, Comparative Toxicogenomics Database, MeSH C006463

Allyl alcohol results in increased expression of mRNA:
- CCL2, HAVCR1, VNN1 (PMID 21907259)

Allyl alcohol results in increased activity of protein:
- HSF1 (PMID 34170685)
